RHEA:13753: glutamate synthase (NADH)

Enzyme classification: EC 1.4.1.14, glutamate synthase (NADH)
Equation: 2 L-glutamate + NAD(+) = L-glutamine + 2-oxoglutarate + NADH + H(+)
Left side:
- 2 x L-glutamate [L-glutamate(1−)]: CHEBI:29985; formula C5H8NO4, charge -1; SMILES [NH3+][C@@H](CCC(=O)[O-])C(=O)[O-]
- NAD(+) [NAD(1−)]: CHEBI:57540; formula C21H26N7O14P2, charge -1; SMILES NC(=O)c1ccc[n+]([C@@H]2O[C@H](COP(=O)([O-])OP(=O)([O-])OC[C@H]3O[C@@H](n4cnc5c(N)ncnc54)[C@H](O)[C@@H]3O)[C@@H](O)[C@H]2O)c1
Right side:
- L-glutamine [L-glutamine zwitterion]: CHEBI:58359; formula C5H10N2O3, charge 0; SMILES NC(=O)CC[C@H]([NH3+])C(=O)[O-]
- 2-oxoglutarate [2-oxoglutarate(2−)]: CHEBI:16810; formula C5H4O5, charge -2; SMILES O=C([O-])CCC(=O)C(=O)[O-]
- NADH [NADH(2−)]: CHEBI:57945; formula C21H27N7O14P2, charge -2; SMILES NC(=O)C1=CN([C@@H]2O[C@H](COP(=O)([O-])OP(=O)([O-])OC[C@H]3O[C@@H](n4cnc5c(N)ncnc54)[C@H](O)[C@@H]3O)[C@@H](O)[C@H]2O)C=CC1
- H(+) [hydron]: CHEBI:15378; formula H, charge 1; SMILES [H+]
Reaction SMILES (left to right): [NH3+][C@@H](CCC(=O)[O-])C(=O)[O-].[NH3+][C@@H](CCC(=O)[O-])C(=O)[O-].NC(=O)C1=CC=C[N+]([C@@H]2O[C@H](COP(=O)([O-])OP(=O)([O-])OC[C@H]3O[C@@H](N4C=NC5=C4N=CN=C5N)[C@H](O)[C@@H]3O)[C@@H](O)[C@H]2O)=C1>>NC(=O)CC[C@H]([NH3+])C(=O)[O-].O=C([O-])CCC(=O)C(=O)[O-].NC(=O)C1=CN([C@@H]2O[C@H](COP(=O)([O-])OP(=O)([O-])OC[C@H]3O[C@@H](N4C=NC5=C4N=CN=C5N)[C@H](O)[C@@H]3O)[C@@H](O)[C@H]2O)C=CC1.[H+]
Status: approved, chemically balanced.
Gene Ontology function: GO:0016040 glutamate synthase (NADH) activity
Cross-references: MetaCyc GLUTAMATE-SYNTHASE-NADH-RXN; KEGG R00093
Comment: Multi-step reaction: RHEA:15889 and RHEA:15133

Enzymes curated in Swiss-Prot (6 proteins, 5 organisms):
- Medicago sativa (Alfalfa): Glutamate synthase [NADH], amyloplastic (Q03460; experimental; PMID:16666762)
- Saccharomyces cerevisiae (strain ATCC 204508 / S288c) (Baker's yeast): GLT1, Glutamate synthase [NADH] (Q12680; experimental; PMID:4362465, PMID:7047525, PMID:7836314)
- Schizosaccharomyces pombe (strain 972 / ATCC 24843) (Fission yeast): glt1, Glutamate synthase [NADH] (Q9C102; experimental; PMID:7773104)
- Arabidopsis thaliana (Mouse-ear cress): GLT1, Glutamate synthase 1 [NADH], chloroplastic (Q9LV03)
- Oryza sativa subsp. japonica (Rice): Os05g0555600, Glutamate synthase 2 [NADH], chloroplastic (Q0DG35); Os01g0681900, Glutamate synthase 1 [NADH], chloroplastic (Q0JKD0)

Literature: PMID:16666762, PMID:227686, PMID:4362465, PMID:21790
